Pathway: L-arginine degradation via ADI pathway
Organism: Cutibacterium acnes (strain DSM 16379 / KPA171202) (Propionibacterium acnes)

Class: Amino-acid degradation

Sub-pathway: carbamoyl phosphate from L-arginine
Step 1 of 2: Arginine deiminase, gene arcA (PPA0583), UniProt Q6AA78, EC 3.5.3.6
  L-arginine + H2O = L-citrulline + NH4(+) [RHEA:19597]
  Location: Cytoplasm
  Evidence for the pathway: by sequence model
